MRE11
Organism: Homo sapiens
Identifier: P49959
Protein name: Double-strand break repair protein MRE11

Regulation collected from pathway and interaction resources:
RAD50 (DNA repair protein RAD50) activates MRE11 [Cui2007, HINT, HPRD, IntAct, SIGNOR, Wang; PMID 17500065, 17694070, 24651726, 9590181, 9651580, 10888888, 16163361, 8756642, 19197236, 17713585]
ATM (Serine-protein kinase ATM) activates MRE11 [HPRD, InnateDB, NetworKIN, PhosphoPoint, PhosphoSite, REACH, SIGNOR, SPIKE, Sparser, Wang, iPTMnet, phosphoELM; PMID 10608806, 17570479, 19709933, 26240375, 31353207, 32832601]
RBBP8 (DNA endonuclease RBBP8) activates MRE11 [HINT, IntAct, SPIKE, Wang; PMID 21052091, 25349192, 25558984, 26807646, 27561354, 17965729]
PLK1 (Serine/threonine-protein kinase PLK1) inhibits MRE11 [PhosphoSite, REACH, RLIMS-P, SIGNOR, Sparser, iPTMnet; PMID 15845385, 28512243, 33066048]
NEK1 (Serine/threonine-protein kinase Nek1) acts on MRE11 [HPRD, PhosphoPoint, SPIKE; PMID 14690447, 17145710]
PARP1 (Poly [ADP-ribose] polymerase 1) activates MRE11 [SIGNOR, SPIKE; PMID 19629035, 18025084]
ATR (Serine/threonine-protein kinase ATR) acts on MRE11 [SPIKE, iPTMnet; PMID 18077418]
CSNK2A1 (Casein kinase II subunit alpha) activates MRE11 [HPRD, PhosphoSite, SIGNOR, iPTMnet, phosphoELM; PMID 28436950]
PRMT1 (Protein arginine N-methyltransferase 1) activates MRE11 [SPIKE; PMID 15741314]
RPA2 (Replication protein A 32 kDa subunit) activates MRE11 [SIGNOR; PMID 19586055]
RPS6KB1 (Ribosomal protein S6 kinase beta-1) inhibits MRE11 [PhosphoSite, REACH, SIGNOR; PMID 28967905]
UBQLN4 (Ubiquilin-4) activates MRE11 [SIGNOR; PMID 30612738]
WDCP (WD repeat and coiled-coil-containing protein) activates MRE11 [SIGNOR; PMID 30297404]
Signalling regulators without a cited paper, each activates MRE11: TP63 [Wang]
Signalling regulators without a cited paper, each inhibits MRE11: UBE2N [Wang]
LEF1 (Lymphoid enhancer-binding factor 1) induces transcription of MRE11 [ExTRI, HTRI, HTRIdb, NTNU.Curated, DoRothEA confidence D; PMID 20956948]
MYCN (N-myc proto-oncogene protein) induces transcription of MRE11 [HTRI, HTRIdb, DoRothEA confidence D; PMID 16093321]
Phosphorylation at Ser264 by ATM [HPRD, KEA, PhosphoSite, SIGNOR, phosphoELM; PMID 10608806, 17570479]
Phosphorylation at Ser558 by CSNK2A1 [PhosphoSite, SIGNOR; PMID 28436950]
Phosphorylation at Ser561 by CSNK2A1 [PhosphoSite, SIGNOR; PMID 28436950]
Phosphorylation at Thr597 by RPS6KB1 [PhosphoSite, REACH, SIGNOR; PMID 28967905]
Phosphorylation at Ser649 by PLK1 [PhosphoSite, REACH, RLIMS-P, SIGNOR, Sparser; PMID 28512243, 33066048]; CSNK2A1 [HPRD, PhosphoSite, phosphoELM]
Phosphorylation at Ser676 by ATM [PhosphoSite, REACH, Sparser; PMID 26240375, 32832601]
Phosphorylation at Ser678 by ATM [PhosphoSite, REACH, Sparser; PMID 26240375, 32832601]
Phosphorylation at Ser688 by CSNK2A1 [PhosphoSite, SIGNOR; PMID 28436950]; PLK1 [PhosphoSite, REACH, Sparser; PMID 28512243]
Phosphorylation at Ser689 by CSNK2A1 [PhosphoSite, SIGNOR; PMID 28436950]
Binding partners, no direction known: BRCA1 [BioGRID, Wang; PMID 11353843]; CCNE1 [HPRD, SPIKE; PMID 12607005, 17145710]; DCLRE1B [SPIKE; PMID 18469862]; MDC1 [HINT, SPIKE, Wang; PMID 12607003, 12607005, 18583988, 17145710]; MRE11 [DIP, HINT, IntAct; PMID 22078559, 22231403, 23912341, 36577401]

Intercellular roles and location: intracellular